# Targets of SPT2

Organism: Saccharomyces cerevisiae S288C
Source: Saccharomyces Genome Database

Targets (79):
- RDN25-1, 25S ribosomal RNA: microarray RNA expression level
- SNR128 (snR128), ncRNA: chromatin immunoprecipitation-chip
- SNR190 (snR190), ncRNA: chromatin immunoprecipitation-chip
- SNR61 (snR61), ncRNA: chromatin immunoprecipitation-chip
- SNR69 (snR69), ncRNA: chromatin immunoprecipitation-chip
- YAL037C-A, uncharacterized protein: chromatin immunoprecipitation-chip
- YAL037W, uncharacterized protein: chromatin immunoprecipitation-chip
- BDH1 (YAL060W), (R,R)-butanediol dehydrogenase: chromatin immunoprecipitation-chip, cellular response to heat
- SEF1 (YBL066C), Sef1p: chromatin immunoprecipitation-chip, cellular response to heat
- EDS1 (YBR033W), Eds1p: chromatin immunoprecipitation-chip, cellular response to heat
- YRO2 (YBR054W), Yro2p: microarray RNA expression level
- IFA38 (YBR159W), ketoreductase: chromatin immunoprecipitation-chip
- PGI1 (YBR196C), glucose-6-phosphate isomerase: chromatin immunoprecipitation-chip, cellular response to heat
- PHO89 (YBR296C), Pho89p: microarray RNA expression level
- GID7 (YCL039W), glucose-induced degradation complex subunit GID7: chromatin immunoprecipitation-chip, cellular response to heat
- GLK1 (YCL040W), glucokinase: microarray RNA expression level
- YCR013C: microarray RNA expression level
- HSP30 (YCR021C), Hsp30p: microarray RNA expression level
- STP4 (YDL048C), Stp4p: microarray RNA expression level
- SNA4 (YDL123W), Sna4p: chromatin immunoprecipitation-chip, cellular response to heat
- GCV1 (YDR019C), glycine decarboxylase subunit T: microarray RNA expression level
- MRX16 (YDR132C), Mrx16p: chromatin immunoprecipitation-chip, cellular response to heat
- SUP35 (YDR172W), translation termination factor GTPase eRF3: chromatin immunoprecipitation-chip, cellular response to heat
- RKM4 (YDR257C), ribosomal lysine N-methyltransferase: chromatin immunoprecipitation-chip, cellular response to heat
- AGE1 (YDR524C), GTPase-activating protein AGE1: chromatin immunoprecipitation-chip
- YDR524C-B, uncharacterized protein: chromatin immunoprecipitation-chip
- YDR524W-C, uncharacterized protein: chromatin immunoprecipitation-chip
- SNA2 (YDR525W-A), Sna2p: chromatin immunoprecipitation-chip
- ZRG8 (YER033C), Zrg8p: chromatin immunoprecipitation-chip, cellular response to heat
- MOT2 (YER068W), CCR4-NOT core ubiquitin-protein ligase subunit MOT2: chromatin immunoprecipitation-chip, cellular response to heat
- SER3 (YER081W), phosphoglycerate dehydrogenase SER3: chromatin immunoprecipitation-chip, cellular response to heat; microarray RNA expression level
- RTT105 (YER104W), Rtt105p: chromatin immunoprecipitation-chip, cellular response to heat
- SPI1 (YER150W), Spi1p: microarray RNA expression level
- PDA1 (YER178W), pyruvate dehydrogenase (acetyl-transferring) subunit E1 alpha: chromatin immunoprecipitation-chip, cellular response to heat
- GNA1 (YFL017C), glucosamine 6-phosphate N-acetyltransferase: chromatin immunoprecipitation-chip, cellular response to heat
- YGR035C, uncharacterized protein: chromatin immunoprecipitation-chip, cellular response to heat
- ESP1 (YGR098C), separase: chromatin immunoprecipitation-chip, cellular response to heat
- TPO2 (YGR138C), spermine transporter: microarray RNA expression level
- RPF1 (YHR088W), rRNA-binding ribosome biosynthesis protein RPF1: chromatin immunoprecipitation-chip, cellular response to heat
- YPT35 (YHR105W), Ypt35p: chromatin immunoprecipitation-chip, cellular response to heat
- CTR2 (YHR175W), low-affinity Cu transporter: chromatin immunoprecipitation-chip, cellular response to heat; chromatin immunoprecipitation-chip
- HCA4 (YJL033W), RNA-dependent ATPase HCA4: chromatin immunoprecipitation-chip, cellular response to heat
- RPA34 (YJL148W), DNA-directed RNA polymerase I subunit RPA34: chromatin immunoprecipitation-chip
- VPS55 (YJR044C), Vps55p: chromatin immunoprecipitation-chip, cellular response to heat
- YJR149W, putative nitronate monooxygenase: chromatin immunoprecipitation-chip, cellular response to heat
- TUL1 (YKL034W), ubiquitin-protein ligase TUL1: chromatin immunoprecipitation-chip, cellular response to heat
- RGT1 (YKL038W), Rgt1p: chromatin immunoprecipitation-chip
- YJU2 (YKL095W), mRNA splicing protein YJU2: chromatin immunoprecipitation-chip, cellular response to heat
- YKL096C-B, uncharacterized protein: chromatin immunoprecipitation-chip
- CWP1 (YKL096W), Cwp1p: chromatin immunoprecipitation-chip
- GPM1 (YKL152C), phosphoglycerate mutase GPM1: chromatin immunoprecipitation-chip, cellular response to heat
- VPS13 (YLL040C), membrane morphogenesis protein VPS13: chromatin immunoprecipitation-chip, cellular response to heat
- TRX1 (YLR043C), thioredoxin TRX1: chromatin immunoprecipitation-chip, cellular response to heat
- MNL2 (YLR057W), putative mannosidase MNL2: chromatin immunoprecipitation-chip, cellular response to heat
- YLR126C, putative amidotransferase: chromatin immunoprecipitation-chip, cellular response to heat
- YLR162W, uncharacterized protein: microarray RNA expression level
- RRT15 (YLR162W-A), Rrt15p: microarray RNA expression level
- YLR297W, uncharacterized protein: microarray RNA expression level
- TAL1 (YLR354C), sedoheptulose-7-phosphate:D-glyceraldehyde-3-phosphate transaldolase TAL1: chromatin immunoprecipitation-chip; microarray RNA expression level
- TSL1 (YML100W), trehalose 6-phosphate synthase/phosphatase complex subunit: microarray RNA expression level
- PML39 (YML107C), Pml39p: microarray RNA expression level
- YMR085W, uncharacterized protein: microarray RNA expression level
- YPK2 (YMR104C), putative protein kinase YPK2: microarray RNA expression level
- GCV2 (YMR189W), glycine decarboxylase subunit P: microarray RNA expression level
- YMR315W-A, uncharacterized protein: chromatin immunoprecipitation-chip, cellular response to heat
- NCE103 (YNL036W), carbonate dehydratase NCE103: microarray RNA expression level
- YGP1 (YNL160W), Ygp1p: microarray RNA expression level
- NOG2 (YNR053C), putative GTPase NOG2: microarray RNA expression level
- MHF1 (YOL086W-A), Mhf1p: chromatin immunoprecipitation-chip, cellular response to heat; chromatin immunoprecipitation-chip
- DUF1 (YOL087C), Duf1p: chromatin immunoprecipitation-chip
- HPF1 (YOL155C), mannoprotein: chromatin immunoprecipitation-chip, cellular response to heat; microarray RNA expression level
- DFR1 (YOR236W), dihydrofolate reductase: chromatin immunoprecipitation-chip, cellular response to heat
- TPO4 (YOR273C), Tpo4p: microarray RNA expression level
- CIP1 (YPL014W), Cip1p: microarray RNA expression level
- MFM1 (YPL060W), Mfm1p: chromatin immunoprecipitation-chip, cellular response to heat
- CAR1 (YPL111W), arginase: microarray RNA expression level
- CIN2 (YPL241C), GTPase-activating protein CIN2: chromatin immunoprecipitation-chip, cellular response to heat
- YAH1 (YPL252C), adrenodoxin: chromatin immunoprecipitation-chip
- SPO24 (YPR036W-A), Spo24p: chromatin immunoprecipitation-chip, cellular response to heat

Regulator gene: YER161C, Spt2p
